MNXR131461: reaction in the MetaNetX namespace

Reaction: S-adenosyl-L-homocysteine (MNXM1102167) + Unknown (MNXM1104963) = (S)-S-adenosyl-L-methionine (MNXM1363766) + (R,S)-Isoorientaline (MNXM163997)
Not balanced or not checked.
Compounds:
- S-adenosyl-L-homocysteine (MNXM1102167; chebi:57856), C14H20N6O5S, charge 0, SMILES NC1=NC=NC2=C1N=CN2[C@@H]1O[C@H](CSCC[C@H]([NH3+])C(=O)[O-])[C@@H](O)[C@H]1O
- Unknown (MNXM1104963; sabiorkM:7)
- (S)-S-adenosyl-L-methionine (MNXM1363766; chebi:142094), C15H23N6O5S, charge 1, SMILES C[S@@+](CC[C@H]([NH3+])C(=O)[O-])C[C@H]1O[C@@H](N2C=NC3=C2N=CN=C3N)[C@H](O)[C@@H]1O
- (R,S)-Isoorientaline (MNXM163997; sabiorkM:27934)
EC numbers: 2.1.1

The same reaction in each source database:
- SABIO-RK 12713: S-Adenosyl-L-methionine + (R,S)-Isoorientaline = Unknown + S-Adenosyl-L-homocysteine
